One subsystem of Ponce-de-Léon2013 - Genome scale metabolic model for Blattabacterium cuenoti (iMP240) (BioModels MODEL1311070000), a genome-scale metabolic model of Blattabacterium cuenoti: 19 reactions and 16 genes.

1. phenylalanine transaminase, EC 2.6.1.57
   2-Oxoglutarate_C5H4O5 + L-Phenylalanine_C9H11NO2 ⇌ L-Glutamate_C5H8NO4 + Phenylpyruvate_C9H7O3  (cytosol)
   Genes: BLBBGE_342

2. tyrosine transaminase, EC 2.6.1.57
   2-Oxoglutarate_C5H4O5 + L-Tyrosine_C9H11NO3 ⇌ 3-(4-Hydroxyphenyl)pyruvate_C9H7O4 + L-Glutamate_C5H8NO4  (cytosol)
   Genes: BLBBGE_342

3. anthranilate phosphoribosyltransferase, EC 2.4.2.18
   Anthranilate_C7H6NO2 + 5-Phospho-alpha-D-ribose 1-diphosphate_C5H8O14P3 → Diphosphate_HO7P2 + N-(5-Phospho-D-ribosyl)anthranilate_C12H13NO9P  (cytosol)
   Genes: BLBBGE_423

4. phosphoribosylanthranilate isomerase (irreversible), EC 5.3.1.24
   N-(5-Phospho-D-ribosyl)anthranilate_C12H13NO9P → 1-(2-Carboxyphenylamino)-1-deoxy-D-ribulose 5-phosphate_C12H13NO9P  (cytosol)
   Genes: BLBBGE_425

5. indole-3-glycerol-phosphate synthase, EC 4.1.1.48
   1-(2-Carboxyphenylamino)-1-deoxy-D-ribulose 5-phosphate_C12H13NO9P + H+_H → C'apos-(3-Indolyl)-glycerol 3-phosphate_C11H12NO6P + CO2_CO2 + H2O_H2O  (cytosol)
   Genes: BLBBGE_424

6. tryptophan synthase (indoleglycerol phosphate), EC 4.2.1.20
   C'apos-(3-Indolyl)-glycerol 3-phosphate_C11H12NO6P + L-Serine_C3H7NO3 → Glyceraldehyde 3-phosphate_C3H5O6P + H2O_H2O + L-Tryptophan_C11H12N2O2  (cytosol)
   Genes: BLBBGE_426 and BLBBGE_425

7. 3-deoxy-D-arabino-heptulosonate 7-phosphate synthetase, EC 2.5.1.54
   D-Erythrose 4-phosphate_C4H7O7P + H2O_H2O + Phosphoenolpyruvate_C3H2O6P → 2-Dehydro-3-deoxy-D-arabino-heptonate 7-phosphate_C7H10O10P + Phosphate_HO4P  (cytosol)
   Genes: BLBBGE_344

8. 3-dehydroquinate synthase, EC 4.2.3.4
   2-Dehydro-3-deoxy-D-arabino-heptonate 7-phosphate_C7H10O10P → 3-Dehydroquinate_C7H9O6 + Phosphate_HO4P  (cytosol)
   Genes: BLBBGE_493

9. 3-dehydroquinate dehydratase, EC 4.2.1.10
   3-Dehydroquinate_C7H9O6 ⇌ 3-Dehydroshikimate_C7H7O5 + H2O_H2O  (cytosol)
   Genes: BLBBGE_083

10. shikimate dehydrogenase, EC 1.1.1.25
   3-Dehydroshikimate_C7H7O5 + H+_H + Nicotinamide adenine dinucleotide phosphate - reduced_C21H26N7O17P3 ⇌ Nicotinamide adenine dinucleotide phosphate_C21H25N7O17P3 + Shikimate_C7H9O5  (cytosol)
   Genes: BLBBGE_142

11. shikimate kinase, EC 2.7.1.71
   ATP_C10H12N5O13P3 + Shikimate_C7H9O5 → ADP_C10H12N5O10P2 + H+_H + Shikimate 5-phosphate_C7H8O8P  (cytosol)
   Genes: BLBBGE_430

12. prephenate dehydratase, EC 4.2.1.51
   H+_H + Prephenate_C10H8O6 → CO2_CO2 + H2O_H2O + Phenylpyruvate_C9H7O3  (cytosol)
   Genes: BLBBGE_341

13. 3-phosphoshikimate 1-carboxyvinyltransferase, EC 2.5.1.19
   Phosphoenolpyruvate_C3H2O6P + Shikimate 5-phosphate_C7H8O8P → 5-O-(1-Carboxyvinyl)-3-phosphoshikimate_C10H9O10P + Phosphate_HO4P  (cytosol)
   Genes: BLBBGE_406

14. chorismate synthase, EC 4.2.3.5
   5-O-(1-Carboxyvinyl)-3-phosphoshikimate_C10H9O10P → chorismate_C10H8O6 + Phosphate_HO4P  (cytosol)
   Genes: BLBBGE_185

15. anthranilate synthase, EC 4.1.3.27
   chorismate_C10H8O6 + L-Glutamine_C5H10N2O3 → Anthranilate_C7H6NO2 + L-Glutamate_C5H8NO4 + H+_H + Pyruvate_C3H3O3  (cytosol)
   Genes: BLBBGE_421 and BLBBGE_422

16. chorismate mutase, EC 5.4.99.5
   chorismate_C10H8O6 ⇌ Prephenate_C10H8O6  (cytosol)
   Genes: BLBBGE_341

17. prephenate dehydrogenase, EC 1.3.1.12
   Nicotinamide adenine dinucleotide_C21H26N7O14P2 + Prephenate_C10H8O6 → 3-(4-Hydroxyphenyl)pyruvate_C9H7O4 + CO2_CO2 + Nicotinamide adenine dinucleotide - reduced_C21H27N7O14P2  (cytosol)
   Genes: BLBBGE_343

18. tryptophan synthase (indoleglycerol phosphate), EC 4.2.1.20
   C'apos-(3-Indolyl)-glycerol 3-phosphate_C11H12NO6P → Glyceraldehyde 3-phosphate_C3H5O6P + Indole_C8H7N  (cytosol)
   Genes: BLBBGE_426 and BLBBGE_425

19. tryptophan synthase (indole), EC 4.2.1.20
   Indole_C8H7N + L-Serine_C3H7NO3 → H2O_H2O + L-Tryptophan_C11H12N2O2  (cytosol)
   Genes: BLBBGE_426 and BLBBGE_425

Genes: BLBBGE_423, BLBBGE_421, BLBBGE_422, BLBBGE_341, BLBBGE_185, BLBBGE_344, BLBBGE_083, BLBBGE_493, BLBBGE_424, BLBBGE_342, BLBBGE_343, BLBBGE_425, BLBBGE_406, BLBBGE_142, BLBBGE_430, BLBBGE_426

Subsystem: Tyrosine, Tryptophan, and Phenylalanine Metabolism